Trehalose biosynthesis in Rhizobium sp. (strain M-11)

Class: Glycan biosynthesis

Member: Malto-oligosyltrehalose trehalohydrolase, gene treZ, UniProt Q53238, EC 3.2.1.141
  hydrolysis of (1->4)-alpha-D-glucosidic linkage in 4-alpha-D-[(1->4)-alpha-D-glucanosyl]n trehalose to yield trehalose and (1->4)-alpha-D-glucan.
  Location: Cytoplasm
